Molybdopterin biosynthesis in Helicobacter hepaticus (strain ATCC 51449 / 3B1)

Class: Cofactor biosynthesis

Member: Cyclic pyranopterin monophosphate synthase, gene moaC (HH_0052), UniProt Q7VK40, EC 4.6.1.17
  (8S)-3',8-cyclo-7,8-dihydroguanosine 5'-triphosphate = cyclic pyranopterin phosphate + diphosphate [RHEA:49580]
  Evidence for the pathway: by sequence model
